2-chlorobenzoate degradation (MetaCyc pathway; reactions matched in BKMS-react)

1. 2-chlorobenzoate + NADH + H+ + O2 = catechol + chloride + NAD+ + CO2
   enzyme: 2-halobenzoate 1,2-dioxygenase (EC 1.14.12.13)
   note: Requires Fe2+.; natural substrates
   ids: KEGG R01033; MetaCyc 2-CHLOROBENZOATE-12-DIOXYGENASE-RXN; BRENDA BR40444
Gene names in square brackets are Swiss-Prot proteins with that EC number.